# O1a-O2a:*-C1a:C1z-C1z
KEGG reaction class RC01324 (atom-type changes at the reaction centre, the different atoms and the matched atoms)

## Substrate-product pairs
* Elloramycin A / 8-Demethyl-8-(2,3,4-tri-O-methyl-alpha-L-rhamnosyl)tetracenomycin C
* Erythromycin / Erythromycin C
* Cephamycin C / 7a-Hydroxy-O-carbamoyl-deacetylcephalosporin C
* Erythromycin D / Erythromycin B

## Reactions
* S-Adenosyl-L-methionine + 8-Demethyl-8-(2,3,4-tri-O-methyl-alpha-L-rhamnosyl)tetracenomycin C <=> S-Adenosyl-L-homocysteine + Elloramycin A (R10959)
* S-Adenosyl-L-methionine + Erythromycin C <=> S-Adenosyl-L-homocysteine + Erythromycin (R05520)
* Cephamycin C + S-Adenosyl-L-homocysteine <=> 7a-Hydroxy-O-carbamoyl-deacetylcephalosporin C + S-Adenosyl-L-methionine (R05303)
* S-Adenosyl-L-methionine + Erythromycin D <=> S-Adenosyl-L-homocysteine + Erythromycin B (R05532)

## Pathways
* Penicillin and cephalosporin biosynthesis (rn00311)
* Biosynthesis of 12-, 14- and 16-membered macrolides (rn00522)
* Biosynthesis of type II polyketide products (rn01057)
* Metabolic pathways (rn01100)
* Biosynthesis of secondary metabolites (rn01110)

## Orthologs
* erythromycin 3''-O-methyltransferase [EC:2.1.1.254] (K14369)
* cephamycin C biosynthesis protein (K18062)
* 8-demethyl-8-(2,3,4-trimethoxy-alpha-L-rhamnosyl)tetracenomycin-C O-methyltransferase [EC:2.1.1.-] (K19570)
